RHEA:88071: demethylwedelolactone + ATP + H2O = demethylwedelolactone 3'-O-phosphate + AMP + phosphate + 2 H(+)

Left side:
- demethylwedelolactone [demethylwedelolactone(1-)]: CHEBI:747552; formula C15H7O7, charge -1
- ATP [ATP(4−)]: CHEBI:30616; formula C10H12N5O13P3, charge -4; SMILES Nc1ncnc2c1ncn2[C@@H]1O[C@H](COP(=O)([O-])OP(=O)([O-])OP(=O)([O-])[O-])[C@@H](O)[C@H]1O
- H2O [water]: CHEBI:15377; formula H2O, charge 0; SMILES O
Right side:
- demethylwedelolactone 3'-O-phosphate [demethylwedelolactone 3'-O-phosphate(3-)]: CHEBI:747556; formula C15H6O10P, charge -3
- AMP [adenosine 5'-monophosphate(2−)]: CHEBI:456215; formula C10H12N5O7P, charge -2; SMILES Nc1ncnc2c1ncn2[C@@H]1O[C@H](COP(=O)([O-])[O-])[C@@H](O)[C@H]1O
- phosphate [hydrogenphosphate]: CHEBI:43474; formula HO4P, charge -2; SMILES O=P([O-])([O-])O
- 2 x H(+) [hydron]: CHEBI:15378; formula H, charge 1; SMILES [H+]
Status: approved, chemically balanced.
Comment: Published in: Hsu, C., Tsai, H.Y., Chen, S.D., Chang, C.F. and Su, N.W. Molecular insights into a promiscuous dikinase catalyzing monophosphorylation of structurally diverse natural polyphenols. ACS Catalysis 15 (2025) 13179–13191. DOI:10.1021/acscatal.5c03147
